Compound: Iodoform
KEGG compound C13383

## Properties
  Formula: CHI3
  Exact mass: 393.7212
  Mol weight: 393.73

## Comment
  Same as: D01910

## Cross-references
  CAS: 75-47-8
  PubChem: 586127
